NAD(+) biosynthesis in Yersinia pestis bv. Antiqua (strain Nepal516)

Class: Cofactor biosynthesis

Sub-pathway: deamido-NAD(+) from nicotinate D-ribonucleotide
Step 1 of 1: Probable nicotinate-nucleotide adenylyltransferase, gene nadD (YPN_1092), UniProt Q1CKQ7, EC 2.7.7.18
  nicotinate beta-D-ribonucleotide + ATP + H(+) = deamido-NAD(+) + diphosphate [RHEA:22860]
  Evidence for the pathway: by sequence model

Sub-pathway: quinolinate from iminoaspartate
Step 1 of 1: Quinolinate synthase, gene nadA (YPN_2871), UniProt Q1CFN2, EC 2.5.1.72
  iminosuccinate + dihydroxyacetone phosphate => quinolinate + phosphate + 2 H2O + H(+) [RHEA:25888]
  Cofactors: [4Fe-4S] cluster
  Location: Cytoplasm
  Function: Catalyzes the condensation of iminoaspartate with dihydroxyacetone phosphate to form quinolinate.
  Evidence for the pathway: by sequence model
